PCAT6 May Be a Whistler and Checkpoint Target for Precision Therapy in Human Cancers
PCAT6 May Be a Whistler and Checkpoint Target for Precision Therapy in Human Cancers. Feng Jiang, et al. Cancers (Basel). 2021 Dec;13(23):6101. PMC8656686, F3

PCAT6 accelerates the Wnt/β-catenin signaling pathway. By sponging miRNAs, PCAT6 affects the Wnt/β-catenin signaling pathway in various cancers, including BrCa, HCC, Pca, PA, PDAC, GIST, GC, LC. #: PCAT6 is likely to activate Wnt/β-catenin signaling by absorbing miRNAs.

Candidate Homo sapiens genes, from OCR of the figure and alias matching: TPD52, CBX2, NDUFA13, HNRNPA2B1, PRDX5, CTNNB1, GC, BRD4
Candidate Mus musculus genes, from OCR of the figure and alias matching: Tpd52, 1S, Cbx2, Hnrnpa2b1, Prdx5, Ctnnb1, Gc, Pt, Brd4, Wnt5a
